hexachlorocyclopentadienyl-dibromocyclooctane
Gallus gallus, Comparative Toxicogenomics Database, MeSH C527454

Hexachlorocyclopentadienyl-dibromocyclooctane results in decreased expression of mRNA:
- CYP1A1, CYP1A5, TTR (PMID 21893176)

Hexachlorocyclopentadienyl-dibromocyclooctane results in increased expression of mRNA:
- CYP2C23A, CYP3A7 (PMID 21893176)
